Automatic matches of the figure's words to Homo sapiens gene names (unchecked): OLFM1, COL25A1, ABCB6, SMARCA2, BAG3, CA1, EIF6, NPDC1, TRA, THRA, TRAC

Caption: Pathway enrichment analysis of DEGs and DEMs. (a) Bubble plot of KEGG enrichment for DEGs and DEMs. The x-axis represents the ratio of the number of enriched differential metabolites or genes annotated to metabolites or genes in the pathway to the total number in that pathway (ratio). The y-axis represents KEGG pathways jointly enriched in the metabolome and transcriptome. The count indicates the number of enriched metabolites or genes in the pathway. The colors represent p-values, with brighter colors indicating smaller p-values and more significant pathway enrichment. (b) iPath pathway map of shared enriched pathways. Colored boxes represent enriched pathways, nodes depict various biochemical molecules, lines represent biochemical reactions, and blue lines within the pathways indicate pathways jointly enriched with DEGs and DEMs
Paper: Exploration of Response Mechanisms in the Gills of Pacific Oyster (Crassostrea gigas) to Cadmium Exposure through Integrative Metabolomic and Transcriptomic Analyses. Luyao Dong, et al. Animals (Basel). 2024 Aug;14(16). PMC11350665, F6
Pathway figure: Pathway enrichment analysis of DEGs and DEMs
